Pathway figure: Toll-like receptor (TLR) signaling pathways involved in the innate immune response
Paper: Genetic Regulation of Immune Response in Dogs. Pablo Barragán-Sánchez, et al. Genes (Basel). 2025 Jul;16(7). PMC12295078, F1
Text mining of the figure suggests these Homo sapiens genes: TLR5, TLR1, TLR6, TLR2, MYD88, TLR4, TLR7, TLR9, TLR3, IL6, TNF, CCL2, CXCL8, CD86, CD80

Caption: Toll-like receptor (TLR) signaling pathways involved in the innate immune response. TLRs recognize pathogen components and activate intracellular pathways leading to immune gene expression. TRL-1, -2, -5, and -6 are present on the surface and recognize bacterial components, whereas TLR-3, -7, and -9 are in the endosomes and recognized nucleic acids. NF-kB pathway leads to the production of inflammatory cytokines (TNF, IL-1, IL6), chemokines (CCL2 and CSCL8), and other immune-stimulating molecules, such as CD80 or CD86. IRF pathway stimulates the transcription of type I interferon genes, key in antiviral immunity [44]
